MNXR200494: tryptophan 7-halogenase

Reaction: FADH2 (MNXM1105762) + 5-nitroindole (MNXM1560128) + 3 H(+) (MNXM1) + O2 (MNXM735438) + bromide (MNXM740736) = FAD (MNXM1364149) + 3-bromo-5-nitroindole (MNXM1560129) + 2 H2O (WATER)
Mass and charge balanced.
Compounds:
- FADH2 (MNXM1105762; chebi:58307), C27H33N9O15P2, charge -2, SMILES CC1=CC2=C(C=C1C)N(C[C@H](O)[C@H](O)[C@H](O)COP(=O)([O-])OP(=O)([O-])OC[C@H]1O[C@@H](N3C=NC4=C3N=CN=C4N)[C@H](O)[C@@H]1O)C1=C(N2)C(=O)NC(=O)N1
- 5-nitroindole (MNXM1560128; metacycM:CPD-26595), C8H6N2O2, charge 0, SMILES O=[N+]([O-])C1=CC=C2NC=CC2=C1
- H(+) (MNXM1; mnx:PROTON), H, charge 1, SMILES [H+]
- O2 (MNXM735438; chebi:15379), O2, charge 0, SMILES O=O
- bromide (MNXM740736; chebi:15858), Br, charge -1, SMILES [Br-]
- FAD (MNXM1364149; chebi:57692), C27H33N9O15P2, charge 0, SMILES CC1=CC2=C(C=C1C)N(C[C@H](O)[C@H](O)[C@H](O)COP(=O)(O)OP(=O)(O)OC[C@H]1O[C@@H](N3C=NC4=C3N=CN=C4N)[C@H](O)[C@@H]1O)C1=NC(=O)NC(=O)C1=N2
- 3-bromo-5-nitroindole (MNXM1560129; metacycM:CPD-26596), C8H5BrN2O2, charge 0, SMILES O=[N+]([O-])C1=CC=C2NC=C(Br)C2=C1
- H2O (WATER; mnx:WATER), H2O, charge 0, SMILES [H]O[H]
EC numbers: 1.14.19.9 (tryptophan 7-halogenase)

The same reaction in each source database:
- MetaCyc RXN-24037: 5-nitroindole + FADH2 + bromide + dioxygen => 3-bromo-5-nitroindole + FAD + 2 H2O
